# Tetraacyldisaccharide 4'-kinase (gene LPXK, UniProt Q8A6K1, HMDBP13723); also called Lipid A 4'-kinase

Organism: Bacteroides thetaiotaomicron VPI-5482
EC: 2.7.1.130
Specific function: Transfers the gamma-phosphate of ATP to the 4'-position of a tetraacyldisaccharide 1-phosphate intermediate (termed DS-1-P) to form tetraacyldisaccharide 1,4'-bis-phosphate (lipid IVA).
Domains: LpxK (PF02606)

## Pathways
lipid IV(A) biosynthesis; Lipopolysaccharide biosynthesis (map00540)

## Associated metabolites
Lipid IVA

## Gene Ontology
Biological process: lipid A biosynthetic process; lipopolysaccharide core region biosynthetic process
Cellular component: plasma membrane
Molecular function: ATP binding; tetraacyldisaccharide 4'-kinase activity

## References
PMID 12663928